EC 1.7.2.5: nitric oxide reductase (cytochrome c) (BRENDA) (part 3 of 4)

Protein in Aspergillus oryzae: CYP55A5 (Q8NKB4) [Kaya 2004, Zhang 2008]
Natural substrates and products in Aspergillus oryzae: NO + NADH -> N2O + H2O + NAD+ [Kaya 2004]; NO + NADPH -> N2O + H2O + NADP+ [Kaya 2004]; nitric oxide + NADH + H+ -> nitrous oxide + NAD+ + H2O (cytochrome P450nor is a nitric oxide reductase involved in fungal denitrification) [Zhang 2008]
Substrates and products in Aspergillus oryzae: NO + NADH -> N2O + H2O + NAD+ (NADH is preferred over NADPH) [Kaya 2004]
Cofactors in Aspergillus oryzae: NADH [Kaya 2004, Zhang 2008]; NADPH [Kaya 2004]
KM in Aspergillus oryzae: 0.2 mM for NO (37°C, pH 7.2) [Kaya 2004]; 0.8 mM for NADH (37°C, pH 7.2) [Kaya 2004]; 0.93 mM for NADPH (37°C, pH 7.2) [Kaya 2004]
kcat in Aspergillus oryzae: 166.7 s-1 for NO (37°C, PH 7.2) [Kaya 2004]
Specific activity in Aspergillus oryzae: 75 µmol/min/mg [Kaya 2004]
Subunits in Aspergillus oryzae: x * 45000, SDS-PAGE [Kaya 2004]; x * 45689, deduced from nucleotide sequence [Kaya 2004]
Molecular weight in Aspergillus oryzae: 45000 Da (x * 45000, SDS-PAGE) [Kaya 2004]; 45689 Da (x * 45689, deduced from nucleotide sequence) [Kaya 2004]
Cloning in Aspergillus oryzae: overexpression in Aspergillus oryzae [Kaya 2004]
Purification in Aspergillus oryzae: ammonium sulfate, Resource Q, Resource PHE, Superdex 200 [Kaya 2004]
Names used in Aspergillus oryzae: Anor [Kaya 2004, Zhang 2008]; nitric oxide reductase cytochrome [Zhang 2008]; P450nor [Zhang 2008]

Protein in Roseobacter denitrificans: studied in [Zumft 2005, Matsuda 2002]
Substrates and products in Roseobacter denitrificans: 2 nitric oxide + reduced acceptor -> nitrous oxide + acceptor + H2O [Zumft 2005]
Cofactors in Roseobacter denitrificans: heme [Zumft 2005]; heme (protein contains heme c, heme b, and copper in a 1:2:1 stoichiometry) [Matsuda 2002]
Metals and ions in Roseobacter denitrificans: Cu (NOR of Roseobacter denitrificans is based on a heme b3-CuB center) [Zumft 2005]; Cu2+ (protein contains heme c, heme b, and copper in a 1:2:1 stoichiometry) [Matsuda 2002]
Inhibitors (-) in Roseobacter denitrificans: oxidation of NADH by membranes is inhibited almost completely by antimycin A or myxothiazole, indicating that the bacterium does not have a quinol oxidase [Matsuda 2002]
Specific activity in Roseobacter denitrificans: 7.3 µmol/min/mg (last purification step) [Matsuda 2002]
Subunits in Roseobacter denitrificans: dimer (composed of two subunits with molecular weights on SDS-PAGE of 1 * 37000 and 1 * 18000) [Matsuda 2002]
Molecular weight in Roseobacter denitrificans: 17600 Da (calculated, small subunit) [Matsuda 2002]; 18000 Da (composed of two subunits with molecular weights on SDS-PAGE of 1 * 37000 and 1 * 18000) [Matsuda 2002]; 37000 Da (composed of two subunits with molecular weights on SDS-PAGE of 1 * 37000 and 1 * 18000) [Matsuda 2002]; 49000 Da (calculated, large subunit) [Matsuda 2002]
Temperature optimum in Roseobacter denitrificans: 25 °C (assay at) [Matsuda 2002]
Purification in Roseobacter denitrificans: DEAE-Sepharose CL-6B anion-exchange chromatography, Sephacryl S-300 gel filtration, and Mono Q anion-exchange chromatography. Enzyme is solubilized with sucrose monodecanoate from the membranes of Roseobacter denitrificans grown aerobically under light conditions, and purified to electrophoretic homogeneity [Matsuda 2002]
Names used in Roseobacter denitrificans: respiratory NO reductase [Zumft 2005]; nitric oxide-reductase (NorBC homologue, cytochrome cb-type enzyme with cytochrome c-oxidase activity) [Matsuda 2002]

Protein in Marinobacter nauticus: studied in [Conrath 2009]
Substrates and products in Marinobacter nauticus: nitric oxide + ferrocytochrome c552 -> nitrous oxide + ferricytochrome c552 + H2O [Conrath 2009]; nitric oxide + reduced acceptor -> nitrous oxide + oxidized acceptor + H2O [Conrath 2009]; nitric oxide + reduced ascorbate -> nitrous oxide + oxidized ascorbate + H2O [Conrath 2009]
Cofactors in Marinobacter nauticus: heme [Conrath 2009]
Localisation in Marinobacter nauticus: membrane (integral membrane enzyme) [Conrath 2009]
Molecular weight in Marinobacter nauticus: 17600 Da (subunit NorC, gel filtration, not detectable by mass spectrometry) [Conrath 2009]; 38000 Da (subunit NorB, gel filtration, not detectable by mass spectrometry) [Conrath 2009]; 54400 Da (subunit NorB, calculated from amino acid sequence) [Conrath 2009]; 71800 Da (NOR enzyme complex, calculated from amino acid sequence) [Conrath 2009]
Crystal structure in Marinobacter nauticus: in complex with variable heavy chain domain of camel heavy chain antibody, sitting drop vapor diffusion method, using 100 mM potassium phosphate pH 7.0, 0.01% (v/v) phenyl ethanol, 0.005% (v/v) n-dodecyl-beta-D-maltopyranoside [Conrath 2009]
Purification in Marinobacter nauticus: DEAE column chromatography and hydroxyapatite column chromatography [Conrath 2009]
Names used in Marinobacter nauticus: nitric oxide reductase [Conrath 2009]; NOR [Conrath 2009]; NorB (subunit) [Conrath 2009]; NorC (subunit) [Conrath 2009]

Protein in Escherichia coli: studied in [Gomes 2002, Zumft 2005, Vicente 2007, Vicente 2008]
Natural substrates and products in Escherichia coli: NO + reduced acceptor -> N2O + H2O + acceptor [Gomes 2002]; 2 nitric oxide + reduced acceptor -> nitrous oxide + acceptor + H2O (To degrade NO, FlRd has to be reduced by NADH via the FAD-binding protein flavorubredoxin reductase. NADH, but not NADPH, quickly reduces the FlRd-reductase. The reductase in turn quickly reduces the rubredoxin (Rd) center of FlRd) [Vicente 2007]; NO + reduced acceptor -> N2O + H2O + acceptor (FlRd may protect Escherichia coli against NO, catalyzing the anaerobic reduction of NO to N2O) [Vicente 2008]
Substrates and products in Escherichia coli: 2 nitric oxide + reduced acceptor -> nitrous oxide + acceptor + H2O [Zumft 2005]; NO + reduced acceptor -> N2O + H2O + acceptor [Vicente 2008]
Metals and ions in Escherichia coli: Iron (FlRd contains a diiron cluster) [Gomes 2002]; Iron (non-heme Fe, FMN, diiron center) [Zumft 2005]
KM in Escherichia coli: Km for NO less than 0.001 mM [Gomes 2002]
kcat in Escherichia coli: 14.9 s-1 for NO (pH 7.6) [Gomes 2002]
Specific activity in Escherichia coli: NO reductase activity is measured under anaerobic conditions using a NO-selective Clark-type electrode. Spectroscopic measurements using a stopped-flow thermostated instrument [Vicente 2008]
Purification in Escherichia coli: recombinant FlRd [Gomes 2002]
Names used in Escherichia coli: flavorubredoxin [Gomes 2002, Zumft 2005, Vicente 2007]; FlRd [Gomes 2002, Vicente 2007, Vicente 2008]; nitric oxide reductase [Vicente 2007, Vicente 2008]

Protein in Bradyrhizobium japonicum: studied in [Hendriks 2000, Shapleigh 1985]; strain USDA110 [Meakin 2006, Zumft 2005]
Natural substrates and products in Bradyrhizobium japonicum: 2 nitric oxide + reduced acceptor -> nitrous oxide + acceptor + H2O (cytochrome c as mediator) [Hendriks 2000]; 2 nitric oxide + reduced acceptor -> nitrous oxide + acceptor + H2O [Shapleigh 1985]
Substrates and products in Bradyrhizobium japonicum: 2 nitric oxide + reduced acceptor -> nitrous oxide + acceptor + H2O [Meakin 2006]
Cofactors in Bradyrhizobium japonicum: heme [Hendriks 2000]
Metals and ions in Bradyrhizobium japonicum: Fe [Hendriks 2000]
Inhibitors (-) in Bradyrhizobium japonicum: Myxothiazol (0.045 mM, 40% inhibition of activity) [Meakin 2006]; NO2 (1 mM, 20% inhibition of activity) [Meakin 2006]
Localisation in Bradyrhizobium japonicum: membrane [Shapleigh 1985]
Variants in Bradyrhizobium japonicum: norC GRC131 is insensititve to treatment with the Nor inhibitor myxothiazol [Meakin 2006]
Names used in Bradyrhizobium japonicum: nitric oxide reductase [Meakin 2006]; NOR [Meakin 2006]; NorB [Zumft 2005]

Protein in Schinkia azotoformans: studied in [Suharti; Heering 2004]
Natural substrates and products in Schinkia azotoformans: NO + reduced acceptor -> N2O + H2O + acceptor [Suharti; Heering 2004]
Substrates and products in Schinkia azotoformans: NO + 5-hydroxy-1,4-naphthoquinol -> N2O + H2O + 5-hydroxy-1,4-naphthoquinone [Suharti; Heering 2004]; NO + 5-hydroxy-2-methyl-1,4-naphthoquinol -> N2O + H2O + 5-hydroxy-2-methyl-1,4-naphthoquinone [Suharti; Heering 2004]; NO + menaquinol -> N2O + H2O + menaquinone [Suharti; Heering 2004]; NO + reduced cytochrome c551 -> N2O + H2O + oxidized cytochrome c551 [Suharti; Heering 2004]
Metals and ions in Schinkia azotoformans: copper (contains CuA in the small subunit) [Suharti; Heering 2004]
Inhibitors (-) in Schinkia azotoformans: cytochrome c [Suharti; Heering 2004]
Ki in Schinkia azotoformans: 0.005 mM for cytochrome c [Suharti; Heering 2004]
KM in Schinkia azotoformans: 0.14 mM for 5-hydroxy-1,4-naphthoquinone [Suharti; Heering 2004]; 0.26 mM for 5-hydroxy-2-methyl-1,4-naphthoquinol [Suharti; Heering 2004]
kcat in Schinkia azotoformans: 118 s-1 for NO (with 5-hydroxy-1,4-naphthoquinol) [Suharti; Heering 2004]; 150 s-1 for NO (with 5-hydroxy-2-methyl-1,4-naphthoquinol) [Suharti; Heering 2004]
Names used in Schinkia azotoformans: qCuANOR [Suharti; Heering 2004]

Protein in Synechocystis sp.: strain PCC6803 [Busch 2002]; studied in [Koutny 2000]; strain PCC 6803 [Zumft 2005]
Natural substrates and products in Synechocystis sp.: 2 nitric oxide + reduced acceptor -> nitrous oxide + acceptor + H2O [Busch 2002]; 2 nitric oxide + reduced acceptor -> nitrous oxide + acceptor + H2O (quinol-oxidising enzyme) [Koutny 2000]
Substrates and products in Synechocystis sp.: 2 nitric oxide + reduced acceptor -> nitrous oxide + acceptor + H2O (reduced menadione as electron donor) [Busch 2002]
Cofactors in Synechocystis sp.: heme [Koutny 2000]
Metals and ions in Synechocystis sp.: Fe [Koutny 2000]
Specific activity in Synechocystis sp.: 0.101 µmol/min/mg (with reduced menadione as electron donor) [Busch 2002]
Localisation in Synechocystis sp.: membrane [Busch 2002]
Names used in Synechocystis sp.: NO reductase [Zumft 2005]; NorZ [Zumft 2005]

Protein in Achromobacter cycloclastes: studied in [Koutny 2000, Zumft 2005]; strain ATCC 21921 [Shapleigh 1987]
Natural substrates and products in Achromobacter cycloclastes: 2 nitric oxide + reduced acceptor -> nitrous oxide + acceptor + H2O [Koutny 2000, Shapleigh 1987]
Substrates and products in Achromobacter cycloclastes: 2 nitric oxide + reduced acceptor -> nitrous oxide + acceptor + H2O (as electron donors phenazine methosulfate, N,N,N',N'-tetramethyl-1,4-benzendiamine, N,N,N',N'-tetramethyl-1,4-benzendiamine together with horse cytochrome c) [Koutny 2000]; 2 nitric oxide + reduced acceptor -> nitrous oxide + acceptor + H2O (ascorbate plus 2,3,5,6-tetramethyl-1,4-benzendiamine as electron donors) [Shapleigh 1987]
Cofactors in Achromobacter cycloclastes: heme [Koutny 2000]
Metals and ions in Achromobacter cycloclastes: Fe (2 heme b, 1 heme c and 1 non-heme) [Koutny 2000]
Inhibitors (-) in Achromobacter cycloclastes: NO (substrate inhibition) [Koutny 2000]; Triton X-100 (7.5% Triton X-100 results in complete inactivation after 6 h) [Shapleigh 1987]
Specific activity in Achromobacter cycloclastes: 0.0028 µmol/min/mg (with ascorbate and 2,3,5,6-tetramethyl-1,4-benzoquinone as electron donors) [Shapleigh 1987]
Localisation in Achromobacter cycloclastes: membrane [Koutny 2000, Shapleigh 1987]
Names used in Achromobacter cycloclastes: NorB [Zumft 2005]

Protein in Moorella thermoacetica: studied in [Silaghi-Dumitrescu 2005a]
Natural substrates and products in Moorella thermoacetica: NO + reduced acceptor -> N2O + H2O + acceptor [Silaghi-Dumitrescu 2005a]
Metals and ions in Moorella thermoacetica: Iron (2 iron centers) [Silaghi-Dumitrescu 2005a]
KM in Moorella thermoacetica: 0.004 mM for NO [Silaghi-Dumitrescu 2005a]
kcat in Moorella thermoacetica: 48 s-1 for NO [Silaghi-Dumitrescu 2005a]
Variants in Moorella thermoacetica: H25F (3% of wild-type kcat) [Silaghi-Dumitrescu 2005a]; H25F/Y195F (strong decrease in NOR activity) [Silaghi-Dumitrescu 2005a]; Y195F (15% of wild-type kcat) [Silaghi-Dumitrescu 2005a]
Crystal structure in Moorella thermoacetica: oxidized S-NOR at 3 A resolution, reduced S-NOR at 2.8 A resolution, NO-reacted S-NOR at 2.8 A resolution [Silaghi-Dumitrescu 2005a]
Names used in Moorella thermoacetica: FprA [Silaghi-Dumitrescu 2005a]; S-NOR [Silaghi-Dumitrescu 2005a]; scavenging nitric oxide reductase [Silaghi-Dumitrescu 2005a]

Protein in Desulfovibrio vulgaris: studied in [Silaghi-Dumitrescu 2005b]
Substrates and products in Desulfovibrio vulgaris: 2 nitric oxide + reduced acceptor -> nitrous oxide + acceptor + H2O [Silaghi-Dumitrescu 2005b]
KM in Desulfovibrio vulgaris: 0.019 mM for nitric oxide (in 50 mM MOPS, pH 7.0) [Silaghi-Dumitrescu 2005b]
kcat in Desulfovibrio vulgaris: 12 s-1 for nitric oxide (in 50 mM MOPS, pH 7.0) [Silaghi-Dumitrescu 2005b]
Subunits in Desulfovibrio vulgaris: homodimer (2 * 45000, SDS-PAGE) [Silaghi-Dumitrescu 2005b]
Molecular weight in Desulfovibrio vulgaris: 45000 Da (2 * 45000, SDS-PAGE) [Silaghi-Dumitrescu 2005b]; 90160 Da (calculated from amino acid sequence) [Silaghi-Dumitrescu 2005b]
Cloning in Desulfovibrio vulgaris: expressed in Escherichia coli [Silaghi-Dumitrescu 2005b]
Names used in Desulfovibrio vulgaris: FprA [Silaghi-Dumitrescu 2005b]; scavenging nitric oxide reductase [Silaghi-Dumitrescu 2005b]

Protein in Fungi: studied in [Hendriks 2000]
Natural substrates and products in Fungi: 2 nitric oxide + reduced acceptor -> nitrous oxide + acceptor + H2O [Hendriks 2000]
Substrates and products in Fungi: 2 nitric oxide + reduced acceptor -> nitrous oxide + acceptor + H2O (NAD(P)H and NAD(P)+ as electron donor/acceptor) [Hendriks 2000]
Cofactors in Fungi: heme [Hendriks 2000]; NADH [Hendriks 2000]; NADPH [Hendriks 2000]
Metals and ions in Fungi: Fe [Hendriks 2000]
Localisation in Fungi: soluble [Hendriks 2000]
Subunits in Fungi: monomer [Hendriks 2000]

Protein in Corynebacterium diphtheriae: studied in [Hendriks 2000, Zumft 2005, Gupta 2007]
Natural substrates and products in Corynebacterium diphtheriae: 2 nitric oxide + reduced acceptor -> nitrous oxide + acceptor + H2O (quinol-oxidising enzyme) [Hendriks 2000]; both toxin Dtx and nitric oxide reductase are the two key players required for survival and pathogenesis of Corynebacterium diphtheriae, their expressions being controlled by two independent regulators DtxR and DIP1512 respectively. The controlling system appears to be decoupled because of differential affinities of the two regulators for NO [Gupta 2007]
Cofactors in Corynebacterium diphtheriae: heme [Hendriks 2000]
Metals and ions in Corynebacterium diphtheriae: Fe [Hendriks 2000]
Names used in Corynebacterium diphtheriae: NO reductase [Zumft 2005]; NorZ [Zumft 2005]; nitric oxide reductase [Gupta 2007]

Protein in Neisseria gonorrhoeae: studied in [Hendriks 2000, Isabella 2008]
Natural substrates and products in Neisseria gonorrhoeae: 2 nitric oxide + reduced acceptor -> nitrous oxide + acceptor + H2O (quinol-oxidising enzyme) [Hendriks 2000]
Substrates and products in Neisseria gonorrhoeae: nitric oxide + reduced acceptor -> nitrous oxide + oxidized acceptor + H2O [Isabella 2008]
Cofactors in Neisseria gonorrhoeae: heme [Hendriks 2000, Isabella 2008]
Metals and ions in Neisseria gonorrhoeae: Fe [Hendriks 2000]
Expression in Neisseria gonorrhoeae: up-regulated (induction of norB gene expression occurs in the presence of exogenously added NO, Fur regulates norB by a novel indirect activation method by preventing the binding of a gonococcal ArsR homologue) [Isabella 2008]
Names used in Neisseria gonorrhoeae: nitric oxide reductase [Isabella 2008]; NorB [Isabella 2008]

Protein in Pseudomonas denitrificans (nom. rej.): studied in [Miyata 1969]
Natural substrates and products in Pseudomonas denitrificans (nom. rej.): 2 nitric oxide + reduced acceptor -> nitrous oxide + acceptor + H2O [Miyata 1969]
Substrates and products in Pseudomonas denitrificans (nom. rej.): 2 nitric oxide + reduced acceptor -> nitrous oxide + acceptor + H2O (lactate, leuco-forms of thionine, brilliant cresyl blue and methylene blue as electron donors) [Miyata 1969]
Inhibitors (-) in Pseudomonas denitrificans (nom. rej.): NH2OH (at 5 mM 58% inhibition) [Miyata 1969]; o-phenanthroline (at 1 mM 60% inhibition) [Miyata 1969]; p-chloromercuribenzoate (at 1 mM 85% inhibition) [Miyata 1969]
pH optimum in Pseudomonas denitrificans (nom. rej.): 7-7.4 [Miyata 1969]

Protein in Paracoccus denitrificans 93.11: studied in [Field 2002, Field 2008]
Natural substrates and products in Paracoccus denitrificans 93.11: 2 nitric oxide + reduced acceptor -> nitrous oxide + acceptor + H2O (key step in the pathway of denitrification that uses N-oxyanions and N-oxides as respiratory electron acceptors) [Field 2002]
Substrates and products in Paracoccus denitrificans 93.11: 2 nitric oxide + reduced acceptor -> nitrous oxide + acceptor + H2O [Field 2002]; nitric oxide + reduced N,N,N',N'-tetramethyl-p-phenylenediamine -> nitrous oxide + oxidized N,N,N',N'-tetramethyl-p-phenylenediamine + H2O [Field 2008]; nitric oxide + reduced phenazine methosulfate -> nitrous oxide + oxidized phenazine methosulfate + H2O [Field 2008]; nitric oxide + reduced pseudoazurin -> nitrous oxide + oxidized pseudoazurin + H2O [Field 2008]

Protein in Geobacillus stearothermophilus / Mycobacterium avium / Neisseria meningitidis / Staphylococcus aureus: studied in [Hendriks 2000, Zumft 2005]
Natural substrates and products in Geobacillus stearothermophilus / Mycobacterium avium / Neisseria meningitidis / Staphylococcus aureus: 2 nitric oxide + reduced acceptor -> nitrous oxide + acceptor + H2O (quinol-oxidising enzyme) [Hendriks 2000]
Cofactors in Geobacillus stearothermophilus / Mycobacterium avium / Neisseria meningitidis / Staphylococcus aureus: heme [Hendriks 2000]
Metals and ions in Geobacillus stearothermophilus / Mycobacterium avium / Neisseria meningitidis / Staphylococcus aureus: Fe [Hendriks 2000]
Names used in Geobacillus stearothermophilus / Mycobacterium avium / Neisseria meningitidis / Staphylococcus aureus: NO reductase [Zumft 2005]; NorZ [Zumft 2005]

Protein in Nitrosomonas europaea: studied in [Beaumont 2004]; strain ATCC 19718 [Zumft 2005]
Natural substrates and products in Nitrosomonas europaea: NO + reduced acceptor -> N2O + H2O + acceptor [Beaumont 2004]
Localisation in Nitrosomonas europaea: membrane (membrane bound, NorCB is expressed during fully aerobic nitrification) [Beaumont 2004]
Names used in Nitrosomonas europaea: NorCB [Beaumont 2004]; NorB [Zumft 2005]

Protein in Hydrogenobacter thermophilus: studied in [Suzuki 2006]
Substrates and products in Hydrogenobacter thermophilus: nitric oxide + reduced cytochrome c -> nitrous oxide + cytochrome c + H2O [Suzuki 2006]
Purification in Hydrogenobacter thermophilus: T7 tag affinity chromatography and Superdex75 gel filtration [Suzuki 2006]
Names used in Hydrogenobacter thermophilus: nitric oxide reductase [Suzuki 2006]; NOR [Suzuki 2006]; NorCB [Suzuki 2006]

Protein in Alcaligenes faecalis / Cereibacter sphaeroides / Pseudomonas sp.: studied in [Hendriks 2000, Zumft 2005]
Natural substrates and products in Alcaligenes faecalis / Cereibacter sphaeroides / Pseudomonas sp.: 2 nitric oxide + reduced acceptor -> nitrous oxide + acceptor + H2O (cytochrome c as mediator) [Hendriks 2000]
Cofactors in Alcaligenes faecalis / Cereibacter sphaeroides / Pseudomonas sp.: heme [Hendriks 2000]
Metals and ions in Alcaligenes faecalis / Cereibacter sphaeroides / Pseudomonas sp.: Fe [Hendriks 2000]
Names used in Alcaligenes faecalis / Cereibacter sphaeroides / Pseudomonas sp.: NorB [Zumft 2005]

Protein in Paracoccus denitrificans Pd 1222: studied in [Girsch 1997, Zumft 2005]
Natural substrates and products in Paracoccus denitrificans Pd 1222: 2 nitric oxide + reduced acceptor -> nitrous oxide + acceptor + H2O [Girsch 1997]
Substrates and products in Paracoccus denitrificans Pd 1222: 2 nitric oxide + reduced acceptor -> nitrous oxide + acceptor + H2O (ascorbate, phenazine methosulfate and horse heart cytochrome c as the electron donor/mediator system) [Girsch 1997]; 2 nitric oxide + reduced acceptor -> nitrous oxide + acceptor + H2O (cytochrome c as mediator) [Girsch 1997]

Protein in Paracoccus denitrificans NCIB 8944: studied in [Koutny 1999, Carr 1990a]
Natural substrates and products in Paracoccus denitrificans NCIB 8944: 2 nitric oxide + reduced acceptor -> nitrous oxide + acceptor + H2O [Koutny 1999, Carr 1990a]
Substrates and products in Paracoccus denitrificans NCIB 8944: 2 nitric oxide + reduced acceptor -> nitrous oxide + acceptor + H2O (N,N,N',N'-tetramethyl-1,4-benzendiamine/ascorbate as electron donors) [Koutny 1999]

Protein in Pseudomonas aeruginosa PAO 1: studied in [Shapleigh 1987]
Natural substrates and products in Pseudomonas aeruginosa PAO 1: 2 nitric oxide + reduced acceptor -> nitrous oxide + acceptor + H2O [Shapleigh 1987]
Substrates and products in Pseudomonas aeruginosa PAO 1: 2 nitric oxide + reduced acceptor -> nitrous oxide + acceptor + H2O (ascorbate plus 2,3,5,6-tetramethyl-1,4-benzendiamine as electron donors) [Shapleigh 1987]

Natural substrates and products in Aspergillus oryzae OSI 1013: NO + NADH -> N2O + H2O + NAD+ [Kaya 2004]; NO + NADPH -> N2O + H2O + NADP+ [Kaya 2004]
Substrates and products in Aspergillus oryzae OSI 1013: NO + NADH -> N2O + H2O + NAD+ (NADH is preferred over NADPH) [Kaya 2004]

Protein in Agrobacterium tumefaciens: studied in [Baek 2005]
Substrates and products in Agrobacterium tumefaciens: 2 nitric oxide + reduced acceptor -> nitrous oxide + acceptor + H2O [Baek 2005]
Names used in Agrobacterium tumefaciens: nitric oxide reductase [Baek 2005]

Protein in Burkholderia mallei / Burkholderia pseudomallei / Cupriavidus metallidurans / Geobacter metallireducens / Legionella pneumophila / Pyrobaculum aerophilum / Ralstonia solanacearum / Saccharolobus solfataricus: studied in [Zumft 2005]
Names used in Burkholderia mallei / Burkholderia pseudomallei / Cupriavidus metallidurans / Geobacter metallireducens / Legionella pneumophila / Pyrobaculum aerophilum / Ralstonia solanacearum / Saccharolobus solfataricus: NO reductase [Zumft 2005]; NorZ [Zumft 2005]

Protein in Chromobacterium violaceum: strain ATCC12472 [Zumft 2005]
Names used in Chromobacterium violaceum: NO reductase [Zumft 2005]; NorZ [Zumft 2005]

Protein in Desulfitobacterium hafniense / Methylococcus capsulatus: studied in [Zumft 2005]
Metals and ions in Desulfitobacterium hafniense / Methylococcus capsulatus: Iron (non-heme Fe, FMN, diiron center) [Zumft 2005]
Names used in Desulfitobacterium hafniense / Methylococcus capsulatus: NorB [Zumft 2005]

Protein in Pyrodictium delaneyi: Pdsh_10285 (A0A0N7JD68) (large subunit) [Kashyap 2021]
Natural substrates and products in Pyrodictium delaneyi: 2 nitric oxide + 2 ferrocytochrome c + 2 H+ -> nitrous oxide + 2 ferricytochrome c + H2O [Kashyap 2021]
Cofactors in Pyrodictium delaneyi: cytochrome c [Kashyap 2021]

Protein in Cutaneotrichosporon cutaneum JCM 2391: strain JCM2391, dependent on O2 supply [Zhang 2001]
Natural substrates and products in Cutaneotrichosporon cutaneum JCM 2391: 2 nitric oxide + reduced acceptor -> nitrous oxide + acceptor + H2O [Zhang 2001]

Protein in Bradyrhizobium japonicum USDA 6: studied in [Shapleigh 1985]
Natural substrates and products in Bradyrhizobium japonicum USDA 6: 2 nitric oxide + reduced acceptor -> nitrous oxide + acceptor + H2O [Shapleigh 1985]

Natural substrates and products in Fusarium oxysporum MT-811: NO + NADH -> N2O + H2O + NAD+ [Daiber 2005]
Substrates and products in Fusarium oxysporum MT-811: NO + NADH -> N2O + H2O + NAD+ (very little activity with NADPH) [Daiber 2005]

Protein in Agrobacterium tumefaciens C58 / ATCC 33970: studied in [Baek 2005]
Substrates and products in Agrobacterium tumefaciens C58 / ATCC 33970: 2 nitric oxide + reduced acceptor -> nitrous oxide + acceptor + H2O [Baek 2005]

Protein in Bradyrhizobium japonicum USDA 110: strain USDA110 [Meakin 2006, Zumft 2005]
Substrates and products in Bradyrhizobium japonicum USDA 110: 2 nitric oxide + reduced acceptor -> nitrous oxide + acceptor + H2O [Meakin 2006]

Protein in Hydrogenobacter thermophilus TK-6 / IAM 12695: studied in [Suzuki 2006]
Substrates and products in Hydrogenobacter thermophilus TK-6 / IAM 12695: nitric oxide + reduced cytochrome c -> nitrous oxide + cytochrome c + H2O [Suzuki 2006]

Protein in Brucella melitensis / Colwellia psychrerythraea / Magnetococcus sp. / Pseudomonas fluorescens / Rhodopseudomonas palustris / Ruegeria pomeroyi / Sinorhizobium meliloti: studied in [Zumft 2005]
Names used in Brucella melitensis / Colwellia psychrerythraea / Magnetococcus sp. / Pseudomonas fluorescens / Rhodopseudomonas palustris / Ruegeria pomeroyi / Sinorhizobium meliloti: NorB [Zumft 2005]

Protein in Neisseria gonorrhoeae F62: studied in [Isabella 2008]
Substrates and products in Neisseria gonorrhoeae F62: nitric oxide + reduced acceptor -> nitrous oxide + oxidized acceptor + H2O [Isabella 2008]

References:
[Busch 2002] Busch, A.; Friedrich, B.; Cramm, R. Characterization of the norB gene, encoding nitric oxide reductase, in the nondenitrifying cyanobacterium Synechocystis sp. strain PCC6803 (2002), Appl. Environ. Microbiol., 68, 668-672.
[Field 2002] Field, S.J.; Prior, L.; Roldan, M.D.; Cheesman, M.R.; Thomson, A.J.; Spiro, S.; Butt, J.N.; Watmough, N.J.; Richardson, D.J. Spectral properties of bacterial nitric-oxide reductase: Resolution of pH-dependent forms of the active site heme b3 (2002), J. Biol. Chem., 277, 20146-20150.
[Zhang 2001] Zhang, L.; Takaya, N.; Kitazume, T.; Kondo, T.; Shoun, H. Purification and cDNA cloning of nitric oxide reductase cytochrome P450nor (CYP55A4) from Trichosporon cutaneum (2001), Eur. J. Biochem., 268, 3198-3204.
[Koutny 2000] Koutny, M. From no-confidence to nitric oxide acknowledgment: a story of bacterial nitric-oxide reductase (2000), Folia Microbiol. (Praha), 45, 197-203.
[Hendriks 2000] Hendriks, J.; Oubrie, A.; Castresana, J.; Urbani, A.; Gemeinhardt, S.; Saraste, M. Nitric oxide reductases in bacteria (2000), Biochim. Biophys. Acta, 1459, 266-273.
[Koutny 1999] Koutny, M.; Kucera, I. Kinetic analysis of substrate inhibition in nitric oxide reductase of Paracoccus denitrificans (1999), Biochem. Biophys. Res. Commun., 262, 562-564.
[Girsch 1997] Girsch, P.; de Vries, S. Purification and initial kinetic and spectroscopic characterization of NO reductase from Paracoccus denitrificans (1997), Biochim. Biophys. Acta, 1318, 202-216.
[Carr 1990a] Carr, G.J.; Ferguson, S.J. Nitric oxide formed by nitrite reductase of Paracoccus denitrificans is sufficiently stable to inhibit cytochrome oxidase activity and is reduced by its reductase under aerobic conditions (1990), Biochim. Biophys. Acta, 1017, 57-62.
[Shapleigh 1987] Shapleigh, J.P.; Davies, K.J.P.; Payne, W.J. Detergent inhibition of nitric-oxide reductase activity (1987), Biochim. Biophys. Acta, 911, 334-340.
[Shapleigh 1985] Shapleigh, J.P.; Payne, W.J. Nitric oxide-dependent proton translocation in various denitrifiers (1985), J. Bacteriol., 163, 837-840.
[Miyata 1969] Miyata, M.; Matsubara, T.; Mori, T. Studies on denitrification. XI. Some properties of nitric oxide reductase (1969), J. Biochem., 66, 759-765.
[Suharti; Heering 2004] Suharti; Heering, H.A.; de Vries, S. NO reductase from Bacillus azotoformans is a bifunctional enzyme accepting electrons from menaquinol and a specific endogenous membrane-bound cytochrome c551 (2004), Biochemistry, 43, 13487-13495.
[Silaghi-Dumitrescu 2005a] Silaghi-Dumitrescu, R.; Kurtz, D.M., Jr.; Ljungdahl, L.G.; Lanzilotta, W.N. X-ray crystal structures of Moorella thermoacetica FprA. Novel diiron site structure and mechanistic insights into a scavenging nitric oxide reductase (2005), Biochemistry, 44, 6492-6501.
[Kaya 2004] Kaya, M.; Matsumura, K.; Higashida, K.; Hata, Y.; Kawato, A.; Abe, Y.; Akita, O.; Takaya, N.; Shoun, H. Cloning and enhanced expression of the cytochrome P450nor gene (nicA; CYP55A5) encoding nitric oxide reductase from Aspergillus oryzae (2004), Biosci. Biotechnol. Biochem., 68, 2040-2049.
[Beaumont 2004] Beaumont, H.J.; van Schooten, B.; Lens, S.I.; Westerhoff, H.V.; van Spanning, R.J. Nitrosomonas europaea expresses a nitric oxide reductase during nitrification (2004), J. Bacteriol., 186, 4417-4421.
[Gomes 2002] Gomes, C.M.; Giuffre, A.; Forte, E.; Vicente, J.B.; Saraiva, L.M.; Brunori, M.; Teixeira, M. A novel type of nitric-oxide reductase. Escherichia coli flavorubredoxin (2002), J. Biol. Chem., 277, 25273-25276.
[Daiber 2005] Daiber, A.; Shoun, H.; Ullrich, V. Nitric oxide reductase (P450nor) from Fusarium oxysporum (2005), J. Inorg. Biochem., 99, 185-193.
[Baek 2005] Baek, S.H.; Shapleigh, J.P. Expression of nitrite and nitric oxide reductases in free-living and plant-associated Agrobacterium tumefaciens C58 cells (2005), Appl. Environ. Microbiol., 71, 4427-4436.
[Meakin 2006] Meakin, G.E.; Jepson, B.J.; Richardson, D.J.; Bedmar, E.J.; Delgado, M.J. The role of Bradyrhizobium japonicum nitric oxide reductase in nitric oxide detoxification in soya bean root nodules (2006), Biochem. Soc. Trans., 34, 195-196.
[Silaghi-Dumitrescu 2005b] Silaghi-Dumitrescu, R.; Ng, K.Y.; Viswanathan, R.; Kurtz, D.M. A flavo-diiron protein from Desulfovibrio vulgaris with oxidase and nitric oxide reductase activities. Evidence for an in vivo nitric oxide scavenging function (2005), Biochemistry, 44, 3572-3579.
[Suzuki 2006] Suzuki, M.; Arai, H.; Ishii, M.; Igarashi, Y. Gene structure and expression profile of cytochrome bc nitric oxide reductase from Hydrogenobacter thermophilus TK-6 (2006), Biosci. Biotechnol. Biochem., 70, 1666-1671.
[Zumft 2005] Zumft, W.G. Nitric oxide reductases of prokaryotes with emphasis on the respiratory, heme-copper oxidase type (2005), J. Inorg. Biochem., 99, 194-215.
[Vicente 2007] Vicente, J.B.; Scandurra, F.M.; Rodrigues, J.V.; Brunori, M.; Sarti, P.; Teixeira, M.; Giuffre, A. Kinetics of electron transfer from NADH to the Escherichia coli nitric oxide reductase flavorubredoxin (2007), FEBS J., 274, 677-686.
[Gupta 2007] Gupta, S.; Bansal, S.; Deb, J.K.; Kundu, B. Interplay between DtxR and nitric oxide reductase activities: a functional genomics approach indicating involvement of homologous protein domains in bacterial pathogenesis (2007), Int. J. Exp. Pathol., 88, 377-385.
[Zhang 2008] Zhang, L.; Shoun, H. Purification and functional analysis of fungal nitric oxide reductase cytochrome P450nor (2008), Methods Enzymol., 437, 117-133.
[Vicente 2008] Vicente, J.B.; Scandurra, F.M.; Forte, E.; Brunori, M.; Sarti, P.; Teixeira, M.; Giuffre, A. Kinetic characterization of the Escherichia coli nitric oxide reductase flavorubredoxin (2008), Methods Enzymol., 437, 47-62.
[Matsuda 2002] Matsuda, Y.; Inamori, K.; Osaki, T.; Eguchi, A.; Watanabe, A.; Kawabata, S.; Iba, K.; Arata, H. Nitric oxide-reductase homologue that contains a copper atom and has cytochrome c-oxidase activity from an aerobic phototrophic bacterium Roseobacter denitrificans (2002), J. Biochem., 131, 791-800.
[Field 2008] Field, S.J.; Thorndycroft, F.H.; Matorin, A.D.; Richardson, D.J.; Watmough, N.J. The respiratory nitric oxide reductase (NorBC) from Paracoccus denitrificans (2008), Methods Enzymol., 437, 79-101.
[Isabella 2008] Isabella, V.; Wright, L.F.; Barth, K.; Spence, J.M.; Grogan, S.; Genco, C.A.; Clark, V.L. cis- and trans-acting elements involved in regulation of norB (norZ), the gene encoding nitric oxide reductase in Neisseria gonorrhoeae (2008), Microbiology, 154, 226-239.
[Conrath 2009] Conrath, K.; Pereira, A.S.; Martins, C.E.; Timoteo, C.G.; Tavares, P.; Spinelli, S.; Kinne, J.; Flaudrops, C.; Cambillau, C.; Muyldermans, S.; Moura, I.; Moura, J.J.; Tegoni, M.; Desmyter, A. Camelid nanobodies raised against an integral membrane enzyme, nitric oxide reductase (2009), Protein Sci., 18, 619-628.
[Kashyap 2021] Kashyap, S.; Holden, J.F. Microbe-mineral interaction and novel proteins for iron oxide mineral reduction in the hyperthermophilic crenarchaeon Pyrodictium delaneyi (2021), Appl. Environ. Microbiol., 87, e02330-20 .